# 2-Chloromaleylacetate + NADH <=> 2-Maleylacetate + NAD+ + Cl-
KEGG reaction R05355

Equation:
2-Chloromaleylacetate + NADH <=> 2-Maleylacetate + NAD+ + Cl-

Compounds:
* NAD+ (C00003, C21H28N7O14P2)
* NADH (C00004, C21H29N7O14P2)
* Cl- (C00698, Cl)
* 2-Maleylacetate (C02222, C6H6O5)
* 2-Chloromaleylacetate (C06329, C6H5ClO5)

Substrate-product pairs:
* NAD+ / NADH (RC00001)
* 2-Maleylacetate / 2-Chloromaleylacetate (RC01335)

Pathways:
* Chlorocyclohexane and chlorobenzene degradation (map00361)
* Metabolic pathways (map01100)
* Microbial metabolism in diverse environments (map01120)
* Degradation of aromatic compounds (map01220)

Enzymes:
* maleylacetate reductase (EC 1.3.1.32)

Orthologs:
* maleylacetate reductase (K00217)
